Pathway figure: Phosphoinositide Signaling by Scaffolds at Cytoplasmic Membranes
Paper: Regulation of Phosphoinositide Signaling by Scaffolds at Cytoplasmic Membranes. Tianmu Wen, et al. Biomolecules. 2023 Sep;13(9):1297. PMC10526805, F2
Automatic matches of the figure's words to Homo sapiens gene names (unchecked): ARF1, ARF6, PTEN, DAB2IP, LAPTM4B, NEDD4, EGFR, MAP4, IQGAP1

Caption: Overview of the cytoplasmic scaffolding of the PI3K/Akt pathway. The PI3K/Akt pathway is initiated by multiple cell surface receptors and facilitated by different scaffolding proteins. CNK1 is recruited to the plasma membrane via insulin stimulation, bringing cytohensin-2 with it to activate PIPKI-mediated PI(4,5)P2synthesis. EBP50 and PHB are both inhibitory scaffold proteins that promote PI(3,4,5)P3 dephosphorylation by recruiting PTEN and SHIP1, respectively, to sites of Akt activation. DAB2IP also functions as an inhibitor of the PI3K/Akt pathway by scaffolding and translocating p85 and Akt from the membranes to cytosol. APPL1, IQGAP1, and MAP4 are endosomal scaffolding protein for Akt activation. APPL1 scaffolds PI3K-C2γ and Akt2 in response to multiple receptor stimulations, and promotes Akt2 activation via PI(3,4)P2synthesis. LAPTM4B prolongs EGFR signaling via Hrs ubiquitination, resulting in the inhibition of EGFR sorting, while the PIPKIγi5-PI(4,5)P2-SNX5 complex on the endosome counteracts this effect. IQGAP1 and MAP4 form a PI(3,4,5)P3synthesis complex by recruiting PI4KIIIα, PIPKIα, and PI3Kα in close proximity, and channel de novo PI(4)P and PI(4,5)P2 to PI(3,4,5)P3synthesis under EGF or insulin stimulation. IQGAP1 also interacts with the PI(3,4,5)P3 effectors PDK1 and Akt, scaffolding the entire PI3K/Akt pathway in a processive manner. Additionally, illustrated is the PITT pathway of rapid lysosome repair, in which PI(4)P generated by PI4KIIα recruits ORP dimers as lipid transfer complexes. Figure created with biorender.com.
